phellopterin
Homo sapiens, Comparative Toxicogenomics Database, MeSH C104601

Phellopterin results in decreased phosphorylation of protein:
- AKT1, AKT2, AKT3, PIK3R1, PIK3R3 (PMID 37708916)

Phellopterin results in decreased expression of protein:
- BCL2, CDK2, CLEC5A (PMID 37708916)

Phellopterin results in decreased expression of mRNA:
- CLEC5A (PMID 37708916)

Interactions in context:
- phellopterin promotes the reaction [Carboplatin results in increased phosphorylation of H2AX protein] (PMID 37708916)
- phellopterin promotes the reaction [[Carboplatin results in increased phosphorylation of H2AX protein] which results in increased susceptibility to Carboplatin] (PMID 37708916)
- phellopterin results in decreased expression of and results in decreased activity of SPI1B protein (PMID 37708916)

Effects on cell and tissue processes:
- phellopterin results in increased negative regulation of cell cycle G1/S phase transition, in Ovary, Cell Line, Tumor (PMID 37708916)
- phellopterin results in increased negative regulation of cell cycle G2/M phase transition, in Ovary, Cell Line, Tumor (PMID 37708916)
- phellopterin results in increased negative regulation of cell population proliferation, in Ovary, Cell Line, Tumor (PMID 37708916)
- phellopterin results in increased negative regulation of DNA replication, in Ovary, Cell Line, Tumor (PMID 37708916)
- phellopterin results in increased positive regulation of apoptotic process, in Ovary, Cell Line, Tumor (PMID 37708916)
